MNXR133661: (S)-2-hydroxy-acid oxidase

Reaction: Unknown + H2O2 = L-leucine + O2
Not balanced or not checked.
Compounds:
- Unknown (MNXM1104963; sabiorkM:7)
- H2O2 (MNXM732620; chebi:16240), H2O2, charge 0, SMILES [H]OO[H]
- L-leucine (MNXM1106761; chebi:57427), C6H13NO2, charge 0, SMILES CC(C)C[C@H]([NH3+])C(=O)[O-]
- O2 (MNXM735438; chebi:15379), O2, charge 0, SMILES O=O
EC numbers: 1.1.3.15 ((S)-2-hydroxy-acid oxidase)

The same reaction in each source database:
- SABIO-RK 8057: L-Leucine + O2 = Unknown + H2O2
